KDM6B: pathway-derived functional interactions
Reactome functional interaction network. Organism: Homo sapiens.

KDM6B acts on and is inhibited (-) by [activation, catalysis, inhibition] H3-3A, H3C1, H3C15, H4C1.
KDM6B acts on and is inhibited (-) by [activation, inhibition] BMI1, CBX2, CBX4, CBX6, CBX8, PHC1, PHC2, PHC3, RING1, RNF2, SCMH1.